Reaction: 1,4-alpha-D-glucan:1,6-alpha-D-glucan 6-alpha-D-glucosyltransferase
KEGG reaction R02121

Equation
Dextran + Amylose <=> Dextran + Amylose

Compounds
- Dextran (C00372, (C12H20O10)n)
- Amylose (C00718, (C6H10O5)n)

Enzymes
- dextrin dextranase (EC 2.4.1.2)

Comment
- Same as: R06184

Cross-references
- RHEA: 14628
